L-asparagine biosynthesis in Gallus gallus (Chicken)

Class: Amino-acid biosynthesis

Sub-pathway: L-asparagine from L-aspartate (L-Gln route)
Step 1 of 1: Asparagine synthetase [glutamine-hydrolyzing], gene ASNS, UniProt Q5ZJU3, EC 3.5.1.2, 6.3.5.4
  L-aspartate + L-glutamine + ATP + H2O => L-asparagine + L-glutamate + AMP + diphosphate + H(+) [RHEA:12228]
  L-glutamine + H2O => L-glutamate + NH4(+) [RHEA:15889]
  L-aspartate + NH4(+) + ATP => L-asparagine + AMP + diphosphate + H(+) [RHEA:11372]
